(11E)-octadecenoyl-CoA + 2 Fe(II)-[cytochrome b5] + O2 + 2 H(+) = (11E,13Z)-octadecadienoyl-CoA + 2 Fe(III)-[cytochrome b5] + 2 H2O
Rhea reaction RHEA:46056

Left side:
- (11E)-octadecenoyl-CoA [(11E)-octadecenoyl-CoA(4−)]: CHEBI:74296; formula C39H64N7O17P3S, charge -4; SMILES CCCCCC/C=C/CCCCCCCCCC(=O)SCCNC(=O)CCNC(=O)[C@H](O)C(C)(C)COP(=O)([O-])OP(=O)([O-])OC[C@H]1O[C@@H](n2cnc3c(N)ncnc32)[C@H](O)[C@@H]1OP(=O)([O-])[O-]
- O2 [dioxygen]: CHEBI:15379; formula O2, charge 0; SMILES O=O
- 2 x Fe(II)-[cytochrome b5]: GENERIC:10438; reactive part Fe(2+) (CHEBI:29033)
- 2 x H(+) [hydron]: CHEBI:15378; formula H, charge 1; SMILES [H+]
Right side:
- (11E,13Z)-octadecadienoyl-CoA [(11E,13Z)-octadecadienoyl-CoA(4−)]: CHEBI:85650; formula C39H62N7O17P3S, charge -4; SMILES CCCC/C=C\C=C\CCCCCCCCCC(=O)SCCNC(=O)CCNC(=O)[C@H](O)C(C)(C)COP(=O)([O-])OP(=O)([O-])OC[C@H]1O[C@@H](n2cnc3c(N)ncnc32)[C@H](O)[C@@H]1OP(=O)([O-])[O-]
- 2 x Fe(III)-[cytochrome b5]: GENERIC:10439; reactive part Fe(3+) (CHEBI:29034)
- 2 x H2O [water]: CHEBI:15377; formula H2O, charge 0; SMILES O
Reaction SMILES (left to right): CCCCCC/C=C/CCCCCCCCCC(=O)SCCNC(=O)CCNC(=O)[C@H](O)C(C)(C)COP(=O)([O-])OP(=O)([O-])OC[C@H]1O[C@@H](N2C=NC3=C2N=CN=C3N)[C@H](O)[C@@H]1OP(=O)([O-])[O-].[Fe+2].[Fe+2].O=O.[H+].[H+]>>CCCC/C=C\C=C\CCCCCCCCCC(=O)SCCNC(=O)CCNC(=O)[C@H](O)C(C)(C)COP(=O)([O-])OP(=O)([O-])OC[C@H]1O[C@@H](N2C=NC3=C2N=CN=C3N)[C@H](O)[C@@H]1OP(=O)([O-])[O-].[Fe+3].[Fe+3].[H]O[H].[H]O[H]
Status: approved, chemically balanced.

Enzymes curated in Swiss-Prot (4 proteins, 4 organisms):
- Rattus norvegicus (Rat): Fads3, Fatty acid desaturase 3 (Q8K1P9; physiological direction left-to-right; experimental; PMID:24070791, PMID:30262139)
- Bos taurus (Bovine): FADS3, Fatty acid desaturase 3 (A4IFP3; physiological direction left-to-right; by similarity)
- Homo sapiens (Human): FADS3, Fatty acid desaturase 3 (Q9Y5Q0; physiological direction left-to-right; by similarity)
- Mus musculus (Mouse): Fads3, Fatty acid desaturase 3 (Q9JJE7; physiological direction left-to-right; by similarity)

Literature: PMID:24070791
